Regulon: NrtR regulon
Organism: Bifidobacterium dentium Bd1
Source: RegPrecise 3
Regulator type: Transcription factor
Size: 2 genes in 1 operons
Method: comparative genomics reconstruction; positions are relative to the first gene's start codon
Biological process: NAD biosynthesis
Effector: Adenosine diphosphate ribose
Regulator family: NrtR
Regulator locus tag: BDP_1506
Regulog: NrtR - Bifidobacteriaceae

Regulated operons:
Operon nrtR-niaP
  Site: TTATGGTCATGTTGACCATAA at -71 (score 6)
  nrtR (BDP_1506): Nudix-related transcriptional regulator NrtR
  niaP (BDP_1505): Niacin transporter NiaP
